A glycan

Properties
- Mass: 2548.3
- Composition: (Gal)4 (GlcNAc)4 (Man)3 (Neu5Ac)2

This glycan is (Gal)4 (GlcNAc)4 (Man)3 (Neu5Ac)2.
KEGG glycan G03674

Cross-references
- CCSD
- GlyTouCan: G84319PN
- JCGGDB: JCGG-STR010351
